Mycobactin biosynthesis in Mycolicibacterium smegmatis (strain ATCC 700084 / mc(2)155) (Mycobacterium smegmatis)

Class: Siderophore biosynthesis

Member: Medium/long-chain-fatty-acid--[acyl-carrier-protein] ligase MbtM, gene mbtM (MSMEG_2131), UniProt A0QUA1, EC 6.2.1.20, 6.2.1.47
  a long-chain fatty acid + holo-[ACP] + ATP = a long-chain fatty acyl-[ACP] + AMP + diphosphate [RHEA:45588] PMID:23935107
  a medium-chain fatty acid + holo-[ACP] + ATP = a medium-chain fatty acyl-[ACP] + AMP + diphosphate [RHEA:50460] PMID:23935107
  hexadecanoate + holo-[ACP] + ATP => hexadecanoyl-[ACP] + AMP + diphosphate [RHEA:63628] PMID:23935107
  hexadecanoate + ATP + H(+) => hexadecanoyl-AMP + diphosphate [RHEA:43708] PMID:23935107
  hexadecanoyl-AMP + holo-[ACP] => hexadecanoyl-[ACP] + AMP + H(+) [RHEA:63624] PMID:23935107
  dodecanoate + holo-[ACP] + ATP => dodecanoyl-[ACP] + AMP + diphosphate [RHEA:63620] PMID:23935107
  dodecanoate + ATP + H(+) => dodecanoyl-AMP + diphosphate [RHEA:43712] PMID:23935107
  dodecanoyl-AMP + holo-[ACP] => dodecanoyl-[ACP] + AMP + H(+) [RHEA:46504] PMID:23935107
  Regulation: Reversibly inactivated by post-translational acetylation by Pat in a cAMP-dependent manner and reactivated by Sir2 deacylase.
  Evidence for the pathway: experimental (PMID:23935107)
